Pathway figure: Tryptophan metabolism and the pre-renal azotemia plasma metabolite signature
Paper: Plasma metabolomics analysis in murine prerenal azotemia reveals changes in energy substrates, amino acid metabolism, and uremic toxins. Isadore Budnick, et al. Am J Physiol Renal Physiol. 2026 Jun 01;330(6). PMC13196497, F10
Automatic matches of the figure's words to Homo sapiens gene names (unchecked): CYP2E1, SULT1A1, AFMID, KMO, KYNU, HAAO
Automatic matches of the figure's words to Mus musculus gene names (unchecked): oh, Cyp2e1, Sult1a1, Afmid, Kmo, Kynu, Haao

Caption: Tryptophan is metabolized via multiple pathways, including the Kynurenine, Indole, and Serotonin pathways. Tryptophan metabolites from these pathways play roles in various homeostatic processes and disease states. Ultra-high performance liquid chromatography-mass spectrometry analysis of plasma samples from the pre-renal azotemia (PRA) cohort detected 12 tryptophan metabolites (bolded metabolites in the figure). 4 of the 12 metabolites were significantly increased in PRA (red arrows) as outlined in Table 1. Kynurenine was significantly increased in PRA as compared to controls based on a separate analysis (see Figure 9C). 2-oxoadipate and 3-methyleneoxindole were detected but are not depicted in this figure. Chemical structures from the MolView library. Created in BioRender. Budnick, I. (2026) https://BioRender.com/7ch618m. AAAD = aromatic L-amino acid decarboxylase, AFMID = arylformidase, CYP2E1 = cytochrome P450 2E1, HAAO = 3-hydroxyanthranilate 3,4-dioxygenase, IDO = indoleamine 2,3-dioxygenase, IL4I1 = interleukin-4-induced-1, KAT I-IV = kynurenine aminotransferase I-IV, KMO = kynurenine 3-monooxygenase, KYNU = kynureninase, MAO = monoamine oxidase, SULT1A1 = sulfotransferase 1A1, TDO = tryptophan 2,3-dioxygenase, TNA = tryptophanase, TPH = tryptophan hydroxylase, UGT = uridine 5’-diphosphate-glucuronosyltransferase
